Pathway figure: Complexity of sphingolipid biosynthetic pathways
Paper: Palmitate increases sphingosine-1-phosphate in C2C12 myotubes via upregulation of sphingosine kinase message and activity. Wei Hu, et al. J Lipid Res. 2009 Sep;50(9):1852-1862. PMC2724779, SF1
Possible Homo sapiens genes, matched automatically to the figure's text: CERS1, GDF1, CERS6, CERS2, CERS3, CERS5, CERS4, BBS9, PPT2, BCR, IGKV3D-20

Caption: Complexity of sphingolipid biosynthetic pathways. Palmitoyl-CoA serves as substrate for the initial and rate-limiting step in de novo sphingolipid synthesis to form dihydrosphingosine, followed by acylation of dihydroceramide synthase (CerS) to generate ceramide. There are six isoforms of CerS, which play a specific action in formation of specifi c chain-length of ceramide. Ceramide can be converted to other interconnected bioactive lipid species. Ceramide can be phosphorylated by ceramide kinase to generate C1P, or can serve as a substrate for the synthesis of glycosphingolipids or sphingomyelin. Ceramide can be metabolized by ceramidases to produce sphingosine, which in turn is phosphorylated by sphingosine kinase to yield S1P, or, by a mechanism termed the ‘salvage’ pathway, undergoes CerS-mediated re-acylation back to ceramide.
